betacyanin biosynthesis

Organisms with evidence: Cleretum bellidiforme, Celosia cristata, Mirabilis jalapa, Portulaca grandiflora
Source: PlantCyc 17.0

Reaction steps:
1. 2 L-tyrosine + dioxygen => 2 L-dopa (RXN-5861)
   no enzyme is linked to this step in the database
2. 2 L-dopa + dioxygen => 2 dopaquinone + 2 H2O (EC 1.10.3; RXN-13061)
   no enzyme is linked to this step in the database
3. dopaquinone => H+ + leucodopachrome (RXN-8483; spontaneous)
4. UDP-α-D-glucose + leucodopachrome => H+ + cyclo-dopa 5-O-glucoside + UDP (EC 2.4.1; RXN-8481)
   enzyme: UDPG:cyclo-DOPA 5-O-glucosyltransferase [Celosia cristata], encoded by cDOPA5GT; evidence: PMID 15695438. Note: The cDNA encoding UDPG:cyclo-DOPA 5-O-glucosyltransferase (cDOPA5GT) has been isolated from Celosia cristata. Its molecular function to glucosylate the 5-O-ring position of cyclo-DOPA has been demonstrated as recombinant protein in E. coli. UDPG:cyclo-DOPA 5-O-glucosyltransferase exhibited a narrow substrate specificity towards cyclo-Dopa, other structurally similar substrates such as tyrosine, DOPA and dopamine were not glucosylated. However, the cDOPA5GT of Celosia cristata glucosylated quercetin and cyanidin, hence being somewhat less specific than its counterpart in Mirabilis jalapa.
   enzyme: UDPG:cyclo-DOPA 5-O-glucosyltransferase [Mirabilis jalapa], encoded by cDOPA5GT; evidence: PMID 15695438, 15196939. Note: The cDNA encoding UDPG:cyclo-DOPA 5-O-glucosyltransferase (cDOPA5GT) has been isolated from Mirabilis jalapa. Its molecular function to glucosylate the 5-O-ring position of cyclo-DOPA has been demonstrated both as recombinant protein in E. coli and in crude extracts obtained from petals of Mirabilis jalapa. Besides UDP-glucose only UDP-galactose (25%) was accepted as sugar donor. UDPG:cyclo-DOPA 5-O-glucosyltransferase exhibited a narrow substrate specificity towards cyclo-Dopa, other structurally similar substrates such as tyrosine, DOPA, dopamine, quercetin and cyaniding were not glucosylated. Transcript levels of cDOPA5GT have been found primarily in petals and to some small extend in stems and leaves being in accordance with the detected corresponding enzyme activities.
5. H+ + cyclo-dopa 5-O-glucoside + betalamate => betanin + H2O (RXN-8482; spontaneous)
6. H+ + leucodopachrome + betalamate => betanidin + H2O (RXN-8478; spontaneous)
   follows step 3
7. UDP-α-D-glucose + betanidin => H+ + gomphrenin I + UDP (EC 2.4.1; RXN-8480)
   enzyme: betanidin 6-O-glucosyltransferase [Cleretum bellidiforme], encoded by 6-GT; inhibited by diethylpyrocarbonate, 4,4'-diisothiocyanostilbene-2,2'-disulfonate, quercetin (competitive), p-chloromercuriphenylsulfonate, Cu2+; evidence: PMID 11855654, 9431682. Note: The cDNA encoding betanidin 6-O-glucosyltransferase (B6-GT) has been identified and isolated from Dorotheanthus bellidiformis. The monomeric enzyme catalyzes the regiospecific glucosylation of betanidin to gomphrenin I (betanidin 6-O-β-glucoside). The molecular function of the enzyme has been confirmed through the biochemical characterization of the purified plant enzyme. Betanidin 6-O-glucosyltransferase expressed the highest affinity towards betanidin following a sequentiell bi-bi reaction mechanism but also glucosylated flavonoids having an hydroxyl group (3-O-position) in the flavonoid C-ring, e.g. cyanidin and quercetin with high efficiency. Interestingly, the enzyme has only 19% amino acid sequence identity with betanidin 5-O-glucosyltransferase despite the very similar substrate specificity. It has been discussed that betanidin 6-O-glucosyltransferase may have been developed from flavonoid 3-O-glucosyltransferases which is supported by significant sequence identity with corresponding enzymes in other plants.
8. UDP-α-D-glucose + betanidin => H+ + betanin + UDP (EC 2.4.1; RXN-8479)
   enzyme: betanidin 5-O-glucosyltransferase [Cleretum bellidiforme], encoded by 5-GT; inhibited by p-chloromercuriphenylsulfonate, quercetin (competitive), 4,4'-diisothiocyanostilbene-2,2'-disulfonate, Cu2+; evidence: PMID 10504573, 9431682. Note: The cDNA encoding betanidin 5-O-glucosyltransferase (B5-GT) has been identified and isolated from Dorotheanthus bellidiformis. The monomeric enzyme catalyzes the regiospecific glucosylation of betanidin to betanin (betanidin 5-O-β-glucoside). The molecular function of the enzyme has been confirmed by recombinant expression of the protein in E. coli as well as the biochemical characterization of the purified plant enzyme. Betanidin 5-O-glucosyltransferase expressed the highest affinity towards betanidin following a sequentiell bi-bi reaction mechanism but also glucosylated flavonoids having an ortho-dihydroxyl group (4'-O-position) in the aromatic B-ring, e.g. quercetin with high efficiency. It has been discussed that betanidin 5-O-glucosyltransferase may have been developed from flavonoid 4'-O-glucosyltransferases which is supported by significant sequence identity with corresponding enzymes in other plants.
   follows step 6

Genes (3): cDOPA5GT, 6-GT, 5-GT

Identifier: PWY-5399
Pathway class: Betalaine Alkaloid Biosynthesis
Part of: superpathway of betalain biosynthesis
Linked pathways: betanidin -> betanidin degradation; cyclo-dopa 5-O-glucoside -> amaranthin biosynthesis; L-tyrosine -> betalamic acid biosynthesis
Expected taxonomic range: Fungi; Caryophyllales
References: PMID 12620337, 16212790, 16669781, 10504573, 11855654, 15695438

Summary:
General background: The red to violet betacyanins are the result of the condensation of betalamic acid (betalamic acid biosynthesis) and cyclo-DOPA to form the aglycon betanidin from which the big majority of natural betacyanins derive (compare though betacyanin biosynthesis (via dopamine)). The violet color of betacyanins is based on the observed shift to the corresponding absorbance maximum (λmax 534-554 nm) of the aromatic structure after that condensation. Betacyanins are a subclass of the betalains and occur almost exclusively in the order of Caryophyllales [PMID 12620337] [PMID 16212790] [PMID 16669781]. Betalains have also been identified in a restricted number of basidiomycetes but no betacyanin pigments have been found in those fungi whereas the biosynthesis of several betaxanthin compounds along with other derivatives of betalamic acid such as muscaflavin and muscapurpurin has been established. It has been demonstrated that the biosynthesis of betacyanins appears to be linked to cell division activity. The peak of betacyanin accumulation in Phytolacca suspension cells (accumulating betalains) was positively correlated with cell division activity as shown by specific inhibitors. In contrary, the anthocyanin production in Vitis cell cultures revealed a negative correlation towards cell division indicating that both pigments are not just structurally divers but differentially regulated as well. About the pathway: The observed diversity of betacyanin structures is due to the frequently observed acylation and glucosylation of the aglycone betanidin. The glucosylation of betanidin takes place in a regiospecific way resulting in either the production of betanin (via betanidin 5-O-glucosyltransferase) [PMID 10504573] or e.g. gomphrenin I (via betanidin 6-O-glucosyltransferase) [PMID 11855654]. Betacyanins are derivatives of tyrosine. The first enzyme that converts L-tyrosine to an intermediate of the betacyanin biosynthetic route i.e. dopaquinone is tyrosinase. That enzyme is bifunctional possessing both tyrosine hydroxylating activity (EC 1.14.18.1) that catalyzes the formation of L-DOPA from L-tyrosine and DOPA oxidase activity (EC 1.10.3.1) catalyzing the subsequent step to form dopaquinone. The consecutive conversion of dopaquinone to cyclo-DOPA occurs in a non-enzymatic cyclisation. The crucial intermediate in this biosynthesis, i.e. cyclo-DOPA can be further metabolized via two pathways. One pathway leads to the aglycone betanidin by the spontaneous condensation of cyclo-DOPA with betalamic acid which is further 5-O-glucosylated to form betanin. The other pathway variant employs the 5-O-glucosylation of cyclo-DOPA by UDPG:cyclo-DOPA 5-O-glucosyltransferase as the first enzymatic step [PMID 15695438] which is succeeded by the spontaneous condensation to form betanin.
